Pathway figure: Association Analysis of Canonical Wnt Signalling Genes in Diabetic Nephropathy
Paper: Association Analysis of Canonical Wnt Signalling Genes in Diabetic Nephropathy. David H. Kavanagh, et al. PLoS One. 2011;6(8):e23904. PMC3158097, F1
Candidate Homo sapiens genes, from OCR of the figure and alias matching: CTNNB1, APC, GSK3B

Caption: Gene names represented: Dishevelled (DSH), adenomatous polyposis coli (APC), low-density lipoprotein receptor related proteins (LRP), casein kinase 1 (CK1a), glycogen synthase kinase 3 (GSK3- β), β-transducin repeat-containing protein (β-TrCP), T-cell factor (TCF)/lymphoid enhancer factor (LEF), Wilms tumor-suppressor (WTX), Frizzled (FZD), dickkopf homolog 1.
